hypothetical protein (PA5144)

Organism: Pseudomonas aeruginosa PAO1
Location: Unknown
Specific function: N-acetyltransferase activity